Sesquiterpenoid and triterpenoid biosynthesis in an unnamed organism
Subsystem of iKS1317 (BioModels BIOMD0000001087), a genome-scale metabolic model of an unnamed organism. It holds 13 reactions and 4 genes.
The model assigns no subsystems; reactions are grouped by the KEGG pathway of their KEGG reaction, so a group may be only a fragment of its pathway.

1. 2-trans,6-trans-farnesyl-diphosphate diphosphate-lyase [(1E,4S,5E,7R)-germacra-1(10),5-dien-11-ol-forming], EC 4.2.3.22
   Farnesyl diphosphate + H2O <-> (1E,4S,5E,7R)-Germacra-1(10),5-dien-11-ol + Diphosphate  (cytoplasm)
   Genes: SCO6073

2. germacradienol geosmin-lyase (acetone forming), EC 4.1.99.16
   (1E,4S,5E,7R)-Germacra-1(10),5-dien-11-ol + H2O <-> Acetone + Geosmin  (cytoplasm)
   Genes: SCO6073

3. (2E,6E)-farnesyl-diphosphate diphosphate-lyase [(E)-beta-farnesene-forming], EC 4.2.3.47
   Farnesyl diphosphate <-> beta-Farnesene + Diphosphate  (cytoplasm)
   Genes: SCO5223

4. (2E,6E)-farnesyl-diphosphate diphosphate-lyase [(+)-epi-isozizaene-forming], EC 4.2.3.37
   Farnesyl diphosphate <-> (+)-epi-Isozizaene + Diphosphate  (cytoplasm)
   Genes: SCO5222

5. (+)-epi-isozizaene,NADPH:oxygen oxidoreductase (5R-hydroxylating), EC 1.14.13.106
   (+)-epi-Isozizaene + H+ + NADPH + O2 <-> (5R)-Albaflavenol + H2O + NADP+  (cytoplasm)
   Genes: SCO5223

6. (5R)-albaflavenol,NADPH:oxygen 5-oxidoreductase, EC 1.14.13.106
   (5R)-Albaflavenol + H+ + NADPH + O2 <-> Albaflavenone + 2 H2O + NADP+  (cytoplasm)
   Genes: SCO5223

7. (5S)-albaflavenol,NADPH:oxygen 5-oxidoreductase, EC 1.14.13.106
   (5S)-Albaflavenol + H+ + NADPH + O2 <-> Albaflavenone + 2 H2O + NADP+  (cytoplasm)
   Genes: SCO5223

8. (+)-epi-isozizaene,NADPH:oxygen oxidoreductase (5S-hydroxylating), EC 1.14.13.106
   (+)-epi-Isozizaene + H+ + NADPH + O2 <-> (5S)-Albaflavenol + H2O + NADP+  (cytoplasm)
   Genes: SCO5223

9. farnesyl-diphosphate:farnesyl-diphosphate farnesyltransferase, EC 2.5.1.21
   2 Farnesyl diphosphate <-> Diphosphate + Presqualene diphosphate  (cytoplasm)

10. presqualene-diphosphate diphosphate-lyase (reducing, squalene-forming), EC 2.5.1.21
   H+ + NADPH + Presqualene diphosphate <-> NADP+ + Diphosphate + Squalene  (cytoplasm)

11. squalene mutase (cyclizing), EC 4.2.1.129
   H2O + Squalene <-> Diplopterol  (cytoplasm)
   Genes: SCO6764

12. squalene mutase (cyclizing), EC 5.4.99.17
   Squalene <-> Diploptene  (cytoplasm)
   Genes: SCO6764

13. 2-trans,6-trans-farnesyl-diphosphate diphosphate-lyase [(-)-Germacrene D-forming], EC 4.2.3.75
   Farnesyl diphosphate <-> (-)-Germacrene D + Diphosphate  (cytoplasm)
   Genes: SCO6073